EC 2.6.1.78: aspartate-prephenate aminotransferase (BRENDA)
Reaction: L-arogenate + oxaloacetate = prephenate + L-aspartate
Class: Transferases > Transferring nitrogenous groups > Transaminases
Synonyms: 1beta AAT, 1beta AAT prephenate aminotransferase, 1beta aspartate aminotransferase, aatA, aspartate/prephenate aminotransferase, aspC, Ath-PAT, AtPAT, bifunctional aspartate aminotransferase and glutamate/aspartate-prephenate aminotransferase, class Ibeta AAT, More, Pat, prephenate aminotransferase, Rme-AAT, Tth-PAT
BRENDA pathways: C4 and CAM-carbon fixation; aspartate and asparagine metabolism; glutamate and glutamine metabolism; phenylalanine metabolism; tyrosine metabolism
KEGG pathways: Alanine, aspartate and glutamate metabolism; Biosynthesis of secondary metabolites; Carbon fixation in photosynthetic organisms; Microbial metabolism in diverse environments; Phenylalanine, tyrosine and tryptophan biosynthesis
MetaCyc pathways: C4 photosynthetic carbon assimilation cycle, NAD-ME type; C4 photosynthetic carbon assimilation cycle, PEPCK type; L-asparagine degradation III (mammalian); L-aspartate biosynthesis; L-aspartate degradation I; L-glutamate degradation II; L-phenylalanine biosynthesis II; L-tyrosine biosynthesis II; L-tyrosine biosynthesis III; TCA cycle VIII (Chlamydia); anaerobic energy metabolism (invertebrates, cytosol); malate/L-aspartate shuttle pathway

Protein:
- Anchusa officinalis, Nicotiana benthamiana [De-Eknamkul 1988, de la Torre 2014]
- aatA (Q02635); Sinorhizobium meliloti [Giustini 2019]
- aspC (Q56232); Thermus thermophilus, Thermus thermophilus ATCC 27634, Thermus thermophilus DSM 579 [Giustini 2019]
- PAT (Q9SIE1); Arabidopsis thaliana [Giustini 2019, Holland 2018]
- PAT (Q9SIE1) (bifunctional aspartate aminotransferase and glutamate/aspartate-prephenate aminotransferase); Arabidopsis thaliana [Graindorge 2010]

Reaction and mechanism:
- L-arogenate + oxaloacetate = prephenate + L-aspartate (catalytic reaction mechanism, overview); Arabidopsis thaliana [Holland 2018]

Natural substrates and products:
- L-arogenate + oxaloacetate <=> L-aspartate + prephenate; Arabidopsis thaliana, Thermus thermophilus, Sinorhizobium meliloti, Thermus thermophilus DSM 579, Thermus thermophilus ATCC 27634 [Giustini 2019, Holland 2018]
- prephenate + L-aspartate -> L-arogenate + oxaloacetate (transamination); Anchusa officinalis [De-Eknamkul 1988]

Substrates and products:
- no substrates: 4-hydroxyphenylpyruvate, phenylpyruvate; Arabidopsis thaliana [Graindorge 2010]
- substrate specificity, highest activity with 2-oxoglutarate and L-aspartate as substrates, low activity with indolepyruvate and glyoxylate; Anchusa officinalis [De-Eknamkul 1988]
- 2-oxoglutarate + L-aspartate -> L-glutamate + oxaloacetate; Anchusa officinalis [De-Eknamkul 1988]
- 4-hydroxyphenylpyruvate + L-aspartate -> L-tyrosine + oxaloacetate; Anchusa officinalis [De-Eknamkul 1988]
- glyoxylate + L-aspartate -> glycine + oxaloacetate; Anchusa officinalis [De-Eknamkul 1988]
- indolepyruvate + L-aspartate -> L-tryptophan + oxaloacetate; Anchusa officinalis [De-Eknamkul 1988]
- L-arogenate + oxaloacetate <=> prephenate + L-aspartate; Arabidopsis thaliana [Graindorge 2010]
- L-aspartate + prephenate <=> L-arogenate + oxaloacetate; Thermus thermophilus, Sinorhizobium meliloti, Thermus thermophilus DSM 579, Thermus thermophilus ATCC 27634, Arabidopsis thaliana [Giustini 2019, Holland 2018]
- phenylpyruvate + L-aspartate -> L-phenylalanine + oxaloacetate; Anchusa officinalis [De-Eknamkul 1988]
- prephenate + L-aspartate <=> L-arogenate + oxaloacetate; Arabidopsis thaliana [Graindorge 2010]
- prephenate + L-glutamate -> L-arogenate + 2-oxoglutarate (transamination, L-glutamate is about 3fold less effective than L-aspartate); Anchusa officinalis [De-Eknamkul 1988]
- pyruvate + L-aspartate -> L-alanine + oxaloacetate; Anchusa officinalis [De-Eknamkul 1988]

Cofactors:
- pyridoxal 5'-phosphate; Arabidopsis thaliana, Thermus thermophilus, Sinorhizobium meliloti [Giustini 2019]
- pyridoxal 5'-phosphate (PLP, dependent on, PLP is bound in the active site of each chain in the wild-type structure. In the AtPAT crystal structure, PLP is covalently linked to the epsilon-nitrogen of Lys306 to form the internal aldimine (i.e. Schiff base). Trp193 and Ile274 position the ring of PLP through pi-pi stacking and van der Waals interactions, respectively. The pyridine ring nitrogen of PLP forms a charge-charge interaction with the side chain of Asp272); Arabidopsis thaliana [Holland 2018]

Inhibitors (-):
- enzyme shows substrate inhibition, but no feedback inhibition by L-phenylalanine and L-tyrosine; Anchusa officinalis [De-Eknamkul 1988]
- 3,4-dihydroxyphenyllactic acid (metabolite of rosmarinic acid); Anchusa officinalis [De-Eknamkul 1988]
- cysteine (docking study with wild-type and mutant enzymes); Arabidopsis thaliana [Holland 2018]

IC50:
- 0.56 mM for cysteine (versus 2-oxoglutarate, pH 7.5, 25°C, recombinant wild-type enzyme); Arabidopsis thaliana [Holland 2018]
- 0.75 mM for cysteine (versus prephenate, pH 7.5, 25°C, recombinant wild-type enzyme); Arabidopsis thaliana [Holland 2018]

KM:
- Michaelis-Menten steady-state kinetics analysis; Thermus thermophilus, Sinorhizobium meliloti [Giustini 2019]
- steady-state kinetics analysis; Arabidopsis thaliana [Holland 2018]
- 0.0121 mM for oxaloacetate (pH 8.0, 30°C, wild-type enzyme); Sinorhizobium meliloti [Giustini 2019]
- 0.0196 mM for oxaloacetate (pH 8.0, 30°C, mutant K12G); Sinorhizobium meliloti [Giustini 2019]
- 0.025 mM for oxaloacetate (pH 8.0, 30°C); Arabidopsis thaliana [Graindorge 2010]
- 0.0253 mM for oxaloacetate (pH 8.0, 30°C, wild-type enzyme); Thermus thermophilus [Giustini 2019]
- 0.0264 mM for oxaloacetate (pH 8.0, 30°C, mutant K12G); Thermus thermophilus [Giustini 2019]
- 0.08 mM for L-aspartate (pH 9.0, 40°C); Anchusa officinalis [De-Eknamkul 1988]
- 0.08 mM for prephenate (pH 9.0, 40°C); Anchusa officinalis [De-Eknamkul 1988]
- 0.114 mM for prephenate (pH 8.0, 30°C, wild-type enzyme); Sinorhizobium meliloti [Giustini 2019]
- 0.15 mM for prephenate (pH 8.0, 30°C, wild-type enzyme); Thermus thermophilus [Giustini 2019]
- 0.17 mM for prephenate (pH 7.5, 25°C, recombinant wild-type enzyme); Arabidopsis thaliana [Holland 2018]
- 0.48 mM for prephenate (pH 7.5, 25°C, recombinant mutant A168G); Arabidopsis thaliana [Holland 2018]
- 0.55 mM for prephenate (pH 7.5, 25°C, recombinant mutant T84V); Arabidopsis thaliana [Holland 2018]
- 0.632 mM for prephenate (pH 8.0, 30°C, mutant K12G); Sinorhizobium meliloti [Giustini 2019]
- 12 mM for L-aspartate (pH 8.0, 30°C); Arabidopsis thaliana [Graindorge 2010]
- 2 mM for prephenate (pH 7.5, 25°C, recombinant mutant E108K); Arabidopsis thaliana [Holland 2018]
- 2.332 mM for prephenate (pH 8.0, 30°C, mutant K12G); Thermus thermophilus [Giustini 2019]

kcat:
- 1.18 s-1 for prephenate (pH 7.5, 25°C, recombinant mutant T84V); Arabidopsis thaliana [Holland 2018]
- 12.3 s-1 for oxaloacetate (pH 8.0, 30°C, mutant K12G); Thermus thermophilus [Giustini 2019]
- 140.2 s-1 for oxaloacetate (pH 8.0, 30°C, mutant K12G); Sinorhizobium meliloti [Giustini 2019]
- 158.4 s-1 for oxaloacetate (pH 8.0, 30°C, wild-type enzyme); Sinorhizobium meliloti [Giustini 2019]
- 2.67 s-1 for prephenate (pH 7.5, 25°C, recombinant mutant E108K); Arabidopsis thaliana [Holland 2018]
- 3.83 s-1 for prephenate (pH 7.5, 25°C, recombinant wild-type enzyme); Arabidopsis thaliana [Holland 2018]
- 32.2 s-1 for oxaloacetate (pH 8.0, 30°C, wild-type enzyme); Thermus thermophilus [Giustini 2019]
- 38.6 s-1 for prephenate (pH 8.0, 30°C, mutant K12G); Sinorhizobium meliloti [Giustini 2019]
- 4.8 s-1 for prephenate (pH 8.0, 30°C, mutant K12G); Thermus thermophilus [Giustini 2019]
- 42.3 s-1 for prephenate (pH 8.0, 30°C, wild-type enzyme); Sinorhizobium meliloti [Giustini 2019]
- 6.67 s-1 for prephenate (pH 7.5, 25°C, recombinant mutant A168G); Arabidopsis thaliana [Holland 2018]
- 65 s-1 for L-aspartate (pH 8.0, 30°C); Arabidopsis thaliana [Graindorge 2010]
- 7.7 s-1 for prephenate (pH 8.0, 30°C, wild-type enzyme); Thermus thermophilus [Giustini 2019]

kcat/KM:
- 1.34 mM-1 s-1 for prephenate (pH 7.5, 25°C, recombinant mutant E108K); Arabidopsis thaliana [Holland 2018]
- 1272.7 mM-1 s-1 for oxaloacetate (pH 8.0, 30°C, wild-type enzyme); Thermus thermophilus [Giustini 2019]
- 13.9 mM-1 s-1 for prephenate (pH 7.5, 25°C, recombinant mutant A168G); Arabidopsis thaliana [Holland 2018]
- 13090.9 mM-1 s-1 for oxaloacetate (pH 8.0, 30°C, wild-type enzyme); Sinorhizobium meliloti [Giustini 2019]
- 2.06 mM-1 s-1 for prephenate (pH 8.0, 30°C, mutant K12G); Thermus thermophilus [Giustini 2019]
- 2.15 mM-1 s-1 for prephenate (pH 7.5, 25°C, recombinant mutant T84V); Arabidopsis thaliana [Holland 2018]
- 22.53 mM-1 s-1 for prephenate (pH 7.5, 25°C, recombinant wild-type enzyme); Arabidopsis thaliana [Holland 2018]
- 371.1 mM-1 s-1 for prephenate (pH 8.0, 30°C, wild-type enzyme); Sinorhizobium meliloti [Giustini 2019]
- 465.9 mM-1 s-1 for oxaloacetate (pH 8.0, 30°C, mutant K12G); Thermus thermophilus [Giustini 2019]
- 51.3 mM-1 s-1 for prephenate (pH 8.0, 30°C, wild-type enzyme); Thermus thermophilus [Giustini 2019]
- 61.1 mM-1 s-1 for prephenate (pH 8.0, 30°C, mutant K12G); Sinorhizobium meliloti [Giustini 2019]
- 7153.1 mM-1 s-1 for oxaloacetate (pH 8.0, 30°C, mutant K12G); Sinorhizobium meliloti [Giustini 2019]

Specific activity:
- 0.34 µmol/min/mg (purified enzyme); Anchusa officinalis [De-Eknamkul 1988]
- 28.2 µmol/min/mg (pH 8.0, 30°C); Arabidopsis thaliana [Graindorge 2010]

Function:
- key residues, such as Glu108, are involved in both keto acid and amino acid substrate specificities and probably contribute to the evolution of PAT activity among class Ibeta AAT enzymes, ligand binding study, molecular mechanisms underlying recognition of keto acid and amino acid substrates, overview. Lys306 is the catalytic Lys in AtPAT; Arabidopsis thaliana [Holland 2018]
- modeling and molecular dynamic simulations. Identification of a molecular determinant of PAT activity in the flexible N-terminal loop of 1beta AAT. A Lys/Arg/Gln residue in position 12 (numbering according to Thermus thermophilus 1beta AAT), present only in PAT competent enzymes, can interact with the 4-hydroxyl group of the prephenate substrate, probably playing a central role in the acquisition of PAT activity by 1beta AAT. PAT enzyme structures comparisons, overview; Arabidopsis thaliana, Thermus thermophilus [Giustini 2019]
- modeling and molecular dynamic simulations. Identification of a molecular determinant of PAT activity in the flexible N-terminal loop of 1beta AAT. A Lys/Arg/Gln residue in position 12 (numbering according to Thermus thermophilus 1beta AAT), present only in PAT competent enzymes, can interact with the 4-hydroxyl group of the prephenate substrate, probably playing a central role in the acquisition of PAT activity by 1beta AAT. PAT enzyme structures comparisons, overview. Lys12 plays a specific role in prephenate binding by PAT competent 1beta AAT; Sinorhizobium meliloti [Giustini 2019]
- malfunction (one PAT incompetent 1beta AAT mutant K12G from Rhizobium meliloti is detected (UniProt ID P58350)); Sinorhizobium meliloti [Giustini 2019]
- metabolism (the enzyme is involved in the tyrosine/phenylalanine biosynthesis pathway, overview); Arabidopsis thaliana, Thermus thermophilus, Sinorhizobium meliloti [Giustini 2019]
- physiological function (suppression of prephenate aminotransferase leads to a severe reduction in growth and strong chlorosis symptoms. Prephenate aminotransferase silenced plants exhibit extremely reduced levels of asparagine and are greatly affected in their phenylalanine metabolism and lignin deposition. Prephenate aminotransferase suppression triggers a transcriptional reprogramming in plastid nitrogen metabolism. The enzyme is essential for plant growth and development); Nicotiana benthamiana [de la Torre 2014]

Localisation:
- plastid; Arabidopsis thaliana, Nicotiana benthamiana [Graindorge 2010, de la Torre 2014]

Source tissue:
- activity during cell cycle; Anchusa officinalis [De-Eknamkul 1988]
- cell culture (rosmarinic acid-producing cells); Anchusa officinalis [De-Eknamkul 1988]

Variants:
- site-directed mutagenesis, modeling, and molecular dynamics simulations reveal that K/R/Q12 residue (numbering according to Thermus thermophilus 1beta AAT) is a signature of the PAT function of 1bta AAT. It is present in the N-terminal flexible loop only in PAT competent 1beta-AAT and has a possible role in stabilizing prephenate by interacting with its 4-hydroxy group; Sinorhizobium meliloti [Giustini 2019]
- A168G (site-directed mutagenesis, altered substrate binding kinetics compared to wild-type); Arabidopsis thaliana [Holland 2018]
- E108K (site-directed mutagenesis, altered substrate binding kinetics compared to wild-type); Arabidopsis thaliana [Holland 2018]
- K12G (naturally occuring mutant, the incompetent PATs of Rhizobium meliloti (UniProt ID P58350) has a G instead of K12 and shows reduced PAT activity at prephenate concentrations up to 2.5 mM using a coupled assay method. The mutant shows reduced activity and altered kinetics compared to the wild-type); Sinorhizobium meliloti [Giustini 2019]
- K12G (site-directed mutagenesis, the mutant shows reduced activity and altered kinetics compared to the wild-type); Thermus thermophilus [Giustini 2019]
- K169S (site-directed mutagenesis, inactive with aspartate and glutamate); Arabidopsis thaliana [Holland 2018]
- K169V (site-directed mutagenesis, inactive with glutamate, altered substrate binding kinetics compared to wild-type); Arabidopsis thaliana [Holland 2018]
- K306A (site-directed mutagenesis, structure comparison with wild-type, overview. The alanine substitution of Lys306 prevents Schiff base formation with the cofactor, inactive mutant); Arabidopsis thaliana [Holland 2018]
- R445G (site-directed mutagenesis, inactive mutant); Arabidopsis thaliana [Holland 2018]
- T84V (site-directed mutagenesis, altered substrate binding kinetics compared to wild-type); Arabidopsis thaliana [Holland 2018]
- T84V/K169V (site-directed mutagenesis, altered substrate binding kinetics compared to wild-type); Arabidopsis thaliana [Holland 2018]

Subunits:
- x * 43000, SDS-PAGE; Arabidopsis thaliana [Graindorge 2010]
- homodimer (AtPAT crystallizes as a homodimer. Each monomer of AtPAT consists of 15 alpha-helices and 9 beta-strands divided between two structural domains. The N-terminal domain (Lys115-Leu353) contains two sets of three a-helices surrounding six parallel and one anti-parallel beta-strand. Two additional alpha-helices in the PLP-binding pocket, as well as the a-helix connecting the N- and C-terminal domains, complete the N-terminal domain. The smaller C-terminal domain contains part of the N-terminal region (Ser71-Pro114) and residues Gly354 through Leu469, totaling five alpha-helices and two beta-strands. The N-terminal flexible loop (Ser71-Ser82) and features of the N-terminal domain form the dimer interface); Arabidopsis thaliana [Holland 2018]
- tetramer (2 * 44000 + 2 * 57000, alpha2beta2-structure, SDS-PAGE); Anchusa officinalis [De-Eknamkul 1988]

Molecular weight:
- 220000 Da (gel filtration); Anchusa officinalis [De-Eknamkul 1988]
- 43000 Da (x * 43000, SDS-PAGE); Arabidopsis thaliana [Graindorge 2010]
- 44000 Da (2 * 44000 + 2 * 57000, alpha2beta2-structure, SDS-PAGE); Anchusa officinalis [De-Eknamkul 1988]
- 57000 Da (2 * 44000 + 2 * 57000, alpha2beta2-structure, SDS-PAGE); Anchusa officinalis [De-Eknamkul 1988]

pH optimum:
- 7.5 (assay at); Arabidopsis thaliana [Holland 2018]
- 8 (assay at); Thermus thermophilus, Sinorhizobium meliloti [Giustini 2019]
- 9; Anchusa officinalis [De-Eknamkul 1988]

Temperature optimum:
- 25 °C (assay at); Arabidopsis thaliana [Holland 2018]
- 30 °C (assay at); Thermus thermophilus, Sinorhizobium meliloti [Giustini 2019]
- 60-70 °C; Anchusa officinalis [De-Eknamkul 1988]

pI:
- 5 (minor fraction, chromatofocussing); Anchusa officinalis [De-Eknamkul 1988]
- 5.4 (major fraction, chromatofocussing); Anchusa officinalis [De-Eknamkul 1988]

Storage:
- -70°C, purified enzyme, 50 mM Tris-HCl, pH 8.2, 5 mM 2-mercaptoethanol, 150 mM sucrose, 1 mM EDTA, stable for at least 5 months; Anchusa officinalis [De-Eknamkul 1988]

Crystal structure:
- AtPAT wild-type enzyme and K306A, T84V, and T84V/K169V mutant enzymes in complex with either 2-oxoglutarate or pyridoxamine 5'-phosphate and glutamate, X-ray diffraction structure determination and analysis at 1.4-3.0 A resolution, molecular replacement; Arabidopsis thaliana [Holland 2018]
- purified recombinant enzyme, crystallization from 0.1 M Na-citrate, pH 4.0, 11% PEG 4000, 20°C, X-ray diffraction structure determination and analysis at 1.7 A resolution; Arabidopsis thaliana [Giustini 2019]
- purified recombinant enzyme, Rme-AAT/PAT crystals are obtained from 0.2 M ammonium formate, 19% PEG 3350, and Rme-AAT grow from 0.1 M Na acetate pH 4.5, 5% PEG 4000, protein concentration is 10 mg/ml, at 20°C, X-ray diffraction structure determination and analysis at 1.79-1.9 A resolution; Sinorhizobium meliloti [Giustini 2019]

Cloning:
- expression in Escherichia coli; Arabidopsis thaliana [Graindorge 2010]
- gene aat, recombinant expression in Escherichia coli strain BL21 (DE3) Rosetta2; Arabidopsis thaliana [Giustini 2019]
- gene aat, recombinant expression of wild-type and mutant enzymes in Escherichia coli strain BL21 (DE3) Rosetta2; Thermus thermophilus, Sinorhizobium meliloti [Giustini 2019]

Purification:
- native enzyme 41fold to homogeneity by anion exchange chromatography, chromatofocusing using the major active fraction with an isoelectric point of 5.4, and gel filtration; Anchusa officinalis [De-Eknamkul 1988]

Names used:
- cf. EC 2.6.1.1; Thermus thermophilus [Giustini 2019]
- cf. EC 2.6.1.79 and EC 2.6.1.1; Arabidopsis thaliana, Sinorhizobium meliloti [Giustini 2019, Holland 2018]
- 1beta AAT; Arabidopsis thaliana, Thermus thermophilus, Sinorhizobium meliloti [Giustini 2019]
- 1beta AAT prephenate aminotransferase; Arabidopsis thaliana, Thermus thermophilus, Sinorhizobium meliloti [Giustini 2019]
- 1beta aspartate aminotransferase; Arabidopsis thaliana, Thermus thermophilus, Sinorhizobium meliloti [Giustini 2019]
- aatA; Sinorhizobium meliloti [Giustini 2019]
- aspartate/prephenate aminotransferase (UniProt); Thermus thermophilus, Sinorhizobium meliloti [Giustini 2019]
- aspC; Thermus thermophilus [Giustini 2019]
- Ath-PAT; Arabidopsis thaliana [Giustini 2019]
- AtPAT; Arabidopsis thaliana [Holland 2018]
- bifunctional aspartate aminotransferase and glutamate/aspartate-prephenate aminotransferase (UniProt); Arabidopsis thaliana [Giustini 2019, Holland 2018]
- class Ibeta AAT; Arabidopsis thaliana [Holland 2018]
- Pat; Anchusa officinalis, Arabidopsis thaliana, Thermus thermophilus, Sinorhizobium meliloti [De-Eknamkul 1988, Graindorge 2010, Giustini 2019, Holland 2018]
- prephenate aminotransferase; Anchusa officinalis, Arabidopsis thaliana [De-Eknamkul 1988, Graindorge 2010, Holland 2018]
- Rme-AAT; Sinorhizobium meliloti [Giustini 2019]
- Tth-PAT; Thermus thermophilus [Giustini 2019]

References:
[De-Eknamkul 1988] De-Eknamkul, W.; Ellis, B.E. Purification and characterization of prephenate aminotransferase from Anchusa officinalis cell cultures (1988), Arch. Biochem. Biophys., 267, 87-94.
[Graindorge 2010] Graindorge, M.; Giustini, C.; Jacomin, A.C.; Kraut, A.; Curien, G.; Matringe, M. Identification of a plant gene encoding glutamate/aspartate-prephenate aminotransferase: the last homeless enzyme of aromatic amino acids biosynthesis (2010), FEBS Lett., 584, 4357-4360.
[de la Torre 2014] de la Torre, F.; El-Azaz, J.; Avila, C.; Canovas, F.M. Deciphering the role of aspartate and prephenate aminotransferase activities in plastid nitrogen metabolism (2014), Plant Physiol., 164, 92-104.
[Giustini 2019] Giustini, C.; Graindorge, M.; Cobessi, D.; Crouzy, S.; Robin, A.; Curien, G.; Matringe, M. Tyrosine metabolism identification of a key residue in the acquisition of prephenate aminotransferase activity by 1beta aspartate aminotransferase (2019), FEBS J., 286, 2118-2134 .
[Holland 2018] Holland, C.K.; Berkovich, D.A.; Kohn, M.L.; Maeda, H.; Jez, J.M. Structural basis for substrate recognition and inhibition of prephenate aminotransferase from Arabidopsis (2018), Plant J., 94, 304-314 .